IMP biosynthesis via de novo pathway in Rickettsia bellii (strain OSU 85-389)

Class: Purine metabolism

Sub-pathway: 5-amino-1-(5-phospho-D-ribosyl)imidazole-4-carboxamide from 5-amino-1-(5-phospho-D-ribosyl)imidazole-4-carboxylate
Step 1 of 2: Phosphoribosylaminoimidazole-succinocarboxamide synthase, gene purC (A1I_03060), UniProt A8GVV0, EC 6.3.2.6
  5-amino-1-(5-phospho-D-ribosyl)imidazole-4-carboxylate + L-aspartate + ATP = (2S)-2-[5-amino-1-(5-phospho-beta-D-ribosyl)imidazole-4-carboxamido]succinate + ADP + phosphate + 2 H(+) [RHEA:22628]
  Evidence for the pathway: by sequence model
